MNXR187505: reaction in the MetaNetX namespace

Reaction: 4alpha, 14alpha-dimethyl ergosta-8,25(27)-dienol = (24R)-24-methylcycloart-25-en-3beta-ol
Not balanced or not checked.
Compounds:
- 4alpha, 14alpha-dimethyl ergosta-8,25(27)-dienol (MNXM114458; metacycM:CPD-14889), C30H50O, charge 0, SMILES C=C(C)[C@@H](C)CC[C@@H](C)[C@H]1CC[C@@]2(C)C3=C(CC[C@]12C)[C@@]1(C)CC[C@H](O)[C@@H](C)[C@@H]1CC3
- (24R)-24-methylcycloart-25-en-3beta-ol (MNXM4164; chebi:15576), C31H52O, charge 0, SMILES C=C(C)[C@H](C)CC[C@@H](C)[C@H]1CC[C@@]2(C)[C@@H]3CC[C@H]4C(C)(C)[C@@H](O)CC[C@@]45C[C@@]35CC[C@]12C

The same reaction in each source database:
- ModelSEED rxn47547: (24R)-24-Methylcycloarta-25-en-3-beta-ol = 4alpha, 14alpha-dimethyl ergosta-8,25(27)-dienol
